theaflavin-3,3'-digallate
Chlorocebus aethiops, Comparative Toxicogenomics Database, MeSH C585473

Effects on cell and tissue processes:
- theaflavin-3,3'-digallate results in decreased viral life cycle, in Vero Cells (PMID 37414753)
